Pathway figure: Unexpected pieces to the senescence puzzle
Paper: Unexpected pieces to the senescence puzzle. Karen Cichowski, et al. Cell. 2008 Jun 13;133(6):958-961. PMC2593023, Figure 1
Automatic matches of the figure's words to Homo sapiens gene names (unchecked): BRAF, EBP, IGFBP7, CXCR2

Caption: Expression of an oncogenic allele of BRAF (BRAFV600E) in human cells induces senescence. Three recent genetic screens using cells expressing BRAFV600E identified the secreted proteins (green) insulin-like growth factor binding protein 7 (IGFBP7), interleukin 8 (IL-8), and interleukin 6 (IL-6) as essential mediators of BRAFV600E-dependent senescence. These unexpected observations provide new insights into the overlapping yet distinct mechanisms of the p53 and RB tumor suppressor pathway activation, which induces the senescence response. IGFBP7 expression is mediated by activating protein 1 (AP-1. IGFBP7 inhibits the MEK mitogen activated kinase pathway via the upregulation of the Raf inhibitory protein (RKIP) but promotes p16 expression. The transcription factor (blue) C/EBP (CCAAT-enhancer-binding protein) promotes IL-6 expression. IL-6 activity is mediated by its receptor IL-6R. The chemokine receptor CXCR or its ligands IL-8 and GRO-α promote p53-dependent senescence. IL-8 upregulation is dependent upon the transcripton factors C/EBP and NFκB.
